Pathway figure: Apoptosis-related pathways in cardiomyocytes after MIRICardiomyocyte apoptosis mainly involves the following three classic signaling pathways: endogenous (mitochondrial) pathway, exogenous (death receptor) pathway, and ER stress pathway
Paper: The mechanism and clinical research of vagus nerve electrical stimulation in the treatment of myocardial ischemia-reperfusion injury. Huanhui Wang, et al. iScience. 2026 Feb 20;29(2). PMC12915268, F4
Text mining of the figure suggests these Homo sapiens genes: FADD, TRADD, EIF2A, XBP1, ATF4, BAX

Caption: Overview of apoptosis-related pathways in cardiomyocytes after MIRICardiomyocyte apoptosis mainly involves the following three classic signaling pathways: endogenous (mitochondrial) pathway, exogenous (death receptor) pathway, and ER stress pathway. MIRI, myocardial ischemia-reperfusion injury; ER, endoplasmic reticulum; mPTP, mitochondrial permeability transition pore; ROS, reactive oxygen species; ERAD, ER-associated degradation; Cyt-c, cytochrome c
